TNFRSF18: innate immunity interactions
Curated in InnateDB. Organism: Homo sapiens.

- TRAF1 physically interacts with TNFRSF18 (physical interaction). two hybrid, PMID 15944293
- TRAF2 physically interacts with TNFRSF18 (physical interaction). coimmunoprecipitation, kidney cell line, PMID 15944293; two hybrid, PMID 15944293
- TRAF3 physically interacts with TNFRSF18 (physical interaction). two hybrid, PMID 15944293